Geranyl diphosphate biosynthesis in Artemisia annua (Sweet wormwood)

Class: Isoprenoid biosynthesis

Sub-pathway: geranyl diphosphate from dimethylallyl diphosphate and isopentenyl diphosphate
Step 1 of 1: Farnesyl pyrophosphate synthase, gene FPS1, UniProt P49350, EC 2.5.1.10, 2.5.1.1
  isopentenyl diphosphate + dimethylallyl diphosphate => (2E)-geranyl diphosphate + diphosphate [RHEA:22408] PMID:8682304
  isopentenyl diphosphate + (2E)-geranyl diphosphate => (2E,6E)-farnesyl diphosphate + diphosphate [RHEA:19361] PMID:8682304
  Cofactors: Mg(2+)
  Location: Cytoplasm. Nucleus
  Function: Involved in the biosynthesis of the antimalarial endoperoxide artemisinin (PubMed:10814821, PubMed:24689216, PubMed:27488942, Ref.7, Ref.9). Catalyzes the sequential condensation of isopentenyl pyrophosphate with the allylic pyrophosphates, dimethylallyl pyrophosphate, and then with the resultant geranylpyrophosphate to the ultimate product farnesyl pyrophosphate (PubMed:8682304). Promotes anti-malarial and antimicrobial (toward Gram-positive bacteria B.subtilis and S.aureus) activities of plant crude extract probably by triggering artemisinin levels (PubMed:24689216).
  Evidence for the pathway: experimental (PMID:8682304)
